Sirolimus (part 2 of 3)
Mus musculus, Comparative Toxicogenomics Database, MeSH D020123

- [Sirolimus results in increased activity of PPP2CA protein] inhibits the reaction [Cadmium Chloride results in increased phosphorylation of MAPK1 protein] (PMID 26046303)
- [Sirolimus results in increased phosphorylation of and results in increased activity of SRC protein] which results in increased phosphorylation of MAPK1 protein (PMID 19151764)
- [2-(2-amino-3-methoxyphenyl)-4H-1-benzopyran-4-one co-treated with Sirolimus] inhibits the reaction [Cadmium Chloride results in increased phosphorylation of MAPK3 protein] (PMID 26046303)
- AG 1879 inhibits the reaction [Sirolimus results in increased phosphorylation of MAPK3 protein] (PMID 19151764)
- Sirolimus inhibits the reaction [Cadmium Chloride results in increased phosphorylation of MAPK3 protein] (PMID 26046303)
- [Sirolimus results in decreased activity of MTOR protein] inhibits the reaction [Resveratrol inhibits the reaction [Lipopolysaccharides results in increased phosphorylation of MAPK3 protein]] (PMID 22363816)
- [Sirolimus results in increased activity of PPP2CA protein] inhibits the reaction [Cadmium Chloride results in increased phosphorylation of MAPK3 protein] (PMID 26046303)
- [Sirolimus results in increased phosphorylation of and results in increased activity of SRC protein] which results in increased phosphorylation of MAPK3 protein (PMID 19151764)
- Sirolimus promotes the reaction [cypermethrin results in decreased expression of MMP9 protein] (PMID 37011868)
- Sirolimus inhibits the reaction [arsenite results in increased phosphorylation of MTOR protein] (PMID 23396362)
- Sirolimus inhibits the reaction [[Cadmium Chloride co-treated with TGFB1 protein] results in increased phosphorylation of MTOR protein] (PMID 28342888)
- Sirolimus inhibits the reaction [[Cadmium Chloride results in increased abundance of Cadmium] which results in increased expression of MTOR protein] (PMID 36336208)
- Sirolimus inhibits the reaction [Creatine results in increased phosphorylation of MTOR protein] (PMID 33022268)
- Sirolimus inhibits the reaction [cyanoginosin LR results in increased expression of MTOR protein] (PMID 36115647)
- Sirolimus inhibits the reaction [Dronabinol results in increased phosphorylation of MTOR protein] (PMID 32329240)
- Sirolimus inhibits the reaction [[Ethylene Chlorohydrin co-treated with Lipopolysaccharides] results in increased phosphorylation of MTOR protein] (PMID 31499194)
- Sirolimus inhibits the reaction [Ketoglutaric Acids results in increased phosphorylation of MTOR protein] (PMID 31051157)
- Sirolimus inhibits the reaction [MTOR protein results in increased phosphorylation of RPS6KB1 protein] (PMID 19567381)
- Sirolimus inhibits the reaction [[Particulate Matter co-treated with Rotenone] results in increased expression of MTOR protein] (PMID 33823232)
- Sirolimus inhibits the reaction [Poloxalene results in increased expression of MTOR protein] (PMID 36799065)
- Sirolimus inhibits the reaction [SIRT4 protein inhibits the reaction [Doxorubicin results in decreased phosphorylation of MTOR protein]] (PMID 35134463)
- Sirolimus inhibits the reaction [TNF protein results in increased phosphorylation of MTOR protein] (PMID 22069489)
- Sirolimus inhibits the reaction [VCP protein mutant form results in increased expression of MTOR protein] (PMID 25884947)
- Sirolimus promotes the reaction [Arsenic Trioxide results in decreased phosphorylation of MTOR protein] (PMID 33462182)
- Sirolimus promotes the reaction [cypermethrin results in decreased phosphorylation of MTOR protein] (PMID 37011868)
- [Sirolimus results in decreased activity of MTOR protein] inhibits the reaction [Resveratrol affects the susceptibility to Lipopolysaccharides] (PMID 22363816)
- [Sirolimus results in decreased activity of MTOR protein] inhibits the reaction [Resveratrol inhibits the reaction [Lipopolysaccharides results in increased abundance of Dinoprostone]] (PMID 22363816)
- [Sirolimus results in decreased activity of MTOR protein] inhibits the reaction [Resveratrol inhibits the reaction [Lipopolysaccharides results in increased abundance of Nitric Oxide]] (PMID 22363816)
- [Sirolimus results in decreased activity of MTOR protein] inhibits the reaction [Resveratrol inhibits the reaction [Lipopolysaccharides results in increased expression of NOS2 mRNA]] (PMID 22363816)
- [Sirolimus results in decreased activity of MTOR protein] inhibits the reaction [Resveratrol inhibits the reaction [Lipopolysaccharides results in increased expression of NOS2 protein]] (PMID 22363816)
- [Sirolimus results in decreased activity of MTOR protein] inhibits the reaction [Resveratrol inhibits the reaction [Lipopolysaccharides results in increased expression of PTGS2 mRNA]] (PMID 22363816)
- [Sirolimus results in decreased activity of MTOR protein] inhibits the reaction [Resveratrol inhibits the reaction [Lipopolysaccharides results in increased expression of PTGS2 protein]] (PMID 22363816)
- [Sirolimus results in decreased activity of MTOR protein] inhibits the reaction [Resveratrol inhibits the reaction [Lipopolysaccharides results in increased expression of RELA mRNA]] (PMID 22363816)
- [Sirolimus results in decreased activity of MTOR protein] inhibits the reaction [Resveratrol inhibits the reaction [Lipopolysaccharides results in increased expression of RELA protein]] (PMID 22363816)
- [Sirolimus results in decreased activity of MTOR protein] inhibits the reaction [Resveratrol inhibits the reaction [Lipopolysaccharides results in increased expression of TNF mRNA]] (PMID 22363816)
- [Sirolimus results in decreased activity of MTOR protein] inhibits the reaction [Resveratrol inhibits the reaction [Lipopolysaccharides results in increased expression of TNF protein]] (PMID 22363816)
- [Sirolimus results in decreased activity of MTOR protein] inhibits the reaction [Resveratrol inhibits the reaction [Lipopolysaccharides results in increased phosphorylation of NFKBIA protein]] (PMID 22363816)
- [Sirolimus results in decreased activity of MTOR protein] which results in decreased susceptibility to Resveratrol (PMID 22363816)
- [TGFB1 protein co-treated with Sirolimus] results in decreased expression of MYBL2 protein (PMID 12417722)
- Sirolimus inhibits the reaction [Lipopolysaccharides results in increased phosphorylation of NFKBIA protein] (PMID 18789402)
- Sirolimus inhibits the reaction [Carbon Tetrachloride results in increased expression of NLRP3 protein] (PMID 35405287)
- Sirolimus inhibits the reaction [Particulate Matter results in increased expression of NLRP3 protein] (PMID 38237716)
- Sirolimus inhibits the reaction [Trichloroethylene results in increased expression of NLRP3 mRNA] (PMID 36849104)
- Sirolimus inhibits the reaction [Ethylene Chlorohydrin promotes the reaction [Lipopolysaccharides results in increased expression of NOS2 mRNA]] (PMID 31499194)
- Sirolimus inhibits the reaction [VCP protein mutant form results in increased expression of OPTN protein] (PMID 25884947)
- Sirolimus inhibits the reaction [OTUD7B protein inhibits the reaction [Doxorubicin results in decreased expression of SQSTM1 protein]] (PMID 36639017)
- Sirolimus promotes the reaction [Cadmium results in increased cleavage of PARP1 protein] (PMID 29111403)
- [Sirolimus co-treated with Resveratrol] results in increased stability of PDCD4 protein (PMID 24304514)
- Sirolimus inhibits the reaction [Pasteurella multocida toxin results in decreased expression of PDCD4 mRNA] (PMID 26369790)
- Sirolimus inhibits the reaction [Pasteurella multocida toxin results in decreased expression of PDCD4 protein] (PMID 26369790)
- TSC2 gene mutant form promotes the reaction [[Sirolimus co-treated with Resveratrol] results in increased stability of PDCD4 protein] (PMID 24304514)
- Sirolimus inhibits the reaction [TGFB1 protein results in increased expression of PIK3CA mRNA] (PMID 31522336)
- Sirolimus inhibits the reaction [TGFB1 protein results in increased expression of PIK3CB mRNA] (PMID 31522336)
- Sirolimus inhibits the reaction [TGFB1 protein results in decreased expression of PIK3CD mRNA] (PMID 31522336)
- Sirolimus inhibits the reaction [TGFB1 protein results in decreased expression of PIK3CG mRNA] (PMID 31522336)
- Sirolimus inhibits the reaction [Carbon Tetrachloride results in increased expression of PINK1 protein] (PMID 35405287)
- Sirolimus inhibits the reaction [[Particulate Matter co-treated with Rotenone] results in decreased expression of PINK1 protein] (PMID 33823232)
- Sirolimus inhibits the reaction [Endrin results in increased expression of PPARG mRNA] (PMID 34801515)
- Sirolimus inhibits the reaction [[Ethylene Chlorohydrin co-treated with Lipopolysaccharides] results in increased expression of PPARGC1A mRNA] (PMID 31499194)
- Sirolimus inhibits the reaction [Cadmium Chloride results in increased phosphorylation of and results in decreased methylation of PPP2CA protein] (PMID 26046303)
- Sirolimus inhibits the reaction [Carbon Tetrachloride results in increased expression of PRKN protein] (PMID 35405287)
- Sirolimus inhibits the reaction [[Particulate Matter co-treated with Rotenone] results in decreased expression of PRKN protein] (PMID 33823232)
- Sirolimus inhibits the reaction [Cadmium Chloride results in decreased expression of PTEN protein] (PMID 26046303)
- Sirolimus inhibits the reaction [cyanoginosin LR results in increased expression of PTGS2 protein] (PMID 36115647)
- Sirolimus inhibits the reaction [Trichloroethylene results in increased expression of PYCARD mRNA] (PMID 36849104)
- [Sirolimus co-treated with TGFB1 protein] results in decreased phosphorylation of RB1 protein (PMID 14979923)
- [TGFB1 protein co-treated with Sirolimus] results in decreased phosphorylation of RB1 protein (PMID 12417722)
- Sirolimus inhibits the reaction [Lipopolysaccharides affects the localization of RELA protein] (PMID 18789402)
- [Resveratrol co-treated with Sirolimus] results in decreased phosphorylation of RPS6 protein (PMID 24304514)
- Sirolimus inhibits the reaction [arsenite results in increased phosphorylation of RPS6 protein] (PMID 23396362)
- Sirolimus inhibits the reaction [[Cadmium Chloride co-treated with TGFB1 protein] results in increased phosphorylation of RPS6 protein] (PMID 28342888)
- Sirolimus inhibits the reaction [Dronabinol results in increased phosphorylation of RPS6 protein] (PMID 29748632)
- Sirolimus inhibits the reaction [Ketoglutaric Acids results in increased phosphorylation of RPS6 protein] (PMID 31051157)
- Sirolimus inhibits the reaction [TNF protein results in increased phosphorylation of RPS6 protein] (PMID 14502240, 22069489)
- Sirolimus inhibits the reaction [TNFSF11 protein results in increased phosphorylation of RPS6 protein] (PMID 14502240)
- Sirolimus results in increased phosphorylation of and results in increased activity of RPS6KA1 protein (PMID 19151764)
- dorsomorphin inhibits the reaction [Sirolimus results in decreased phosphorylation of RPS6KB1 protein] (PMID 39521100)
- [[manganese chloride results in increased abundance of Manganese] which co-treated with Sirolimus] results in decreased phosphorylation of RPS6KB1 protein (PMID 31690173)
- MRK 003 promotes the reaction [Sirolimus results in decreased activity of RPS6KB1 protein] (PMID 19246562)
- [Sirolimus co-treated with Resveratrol] inhibits the reaction [TSC2 gene mutant form results in increased phosphorylation of RPS6KB1 protein] (PMID 24304514)
- Sirolimus inhibits the reaction [arsenite results in increased phosphorylation of and results in increased activity of RPS6KB1 protein] (PMID 14516795)
- Sirolimus inhibits the reaction [arsenite results in increased phosphorylation of RPS6KB1 protein] (PMID 22215663)
- Sirolimus inhibits the reaction [Cadmium Chloride results in increased phosphorylation of RPS6KB1 protein] (PMID 24299490)
- Sirolimus inhibits the reaction [Dronabinol results in increased phosphorylation of RPS6KB1 protein] (PMID 32329240)
- Sirolimus inhibits the reaction [Glucose results in increased phosphorylation of RPS6KB1 protein] (PMID 35445903)
- Sirolimus inhibits the reaction [Ketoglutaric Acids results in increased phosphorylation of RPS6KB1 protein] (PMID 31051157)
- Sirolimus inhibits the reaction [Pasteurella multocida toxin results in increased phosphorylation of RPS6KB1 protein] (PMID 26369790)
- Sirolimus inhibits the reaction [Propranolol results in increased phosphorylation of RPS6KB1 protein] (PMID 16537399)
- Sirolimus inhibits the reaction [TSC1 gene mutant form results in increased phosphorylation of RPS6KB1 protein] (PMID 18495876)
- Sirolimus inhibits the reaction [TSC2 gene mutant form results in increased phosphorylation of RPS6KB1 protein] (PMID 24304514)
- Sirolimus inhibits the reaction [VCP protein mutant form results in increased expression of RPS6KB1 protein modified form] (PMID 25884947)
- Sirolimus promotes the reaction [Ethanol results in decreased phosphorylation of RPS6KB1 protein] (PMID 39521100)
- Sirolimus promotes the reaction [MRK 003 results in decreased activity of RPS6KB1 protein] (PMID 19246562)
- Sirolimus promotes the reaction [Resveratrol results in decreased phosphorylation of RPS6KB1 protein] (PMID 24304514)
- Sirolimus inhibits the reaction [Calcitriol inhibits the reaction [Glucose results in decreased expression of RUNX2 mRNA]] (PMID 33450223)
- Sirolimus inhibits the reaction [Calcitriol inhibits the reaction [Glucose results in decreased expression of RUNX2 protein]] (PMID 33450223)
- Sirolimus inhibits the reaction [Ethylene Chlorohydrin promotes the reaction [Lipopolysaccharides results in increased expression of SERPINE1 mRNA]] (PMID 31499194)
- Sirolimus inhibits the reaction [phenanthrene results in decreased expression of SHANK3 mRNA] (PMID 34453960)
- Sirolimus affects the reaction [SIRT4 protein affects the reaction [Doxorubicin affects the expression of SQSTM1 protein]] (PMID 35134463)
- Sirolimus inhibits the reaction [Ketoglutaric Acids results in increased expression of SPP1 protein] (PMID 31051157)
- bafilomycin A1 inhibits the reaction [Sirolimus results in decreased expression of SQSTM1 protein] (PMID 24238063)
- Niacinamide inhibits the reaction [Sirolimus results in decreased expression of SQSTM1 protein] (PMID 24238063)
- Resveratrol inhibits the reaction [Sirolimus results in decreased expression of SQSTM1 protein] (PMID 24304514)
- [Sirolimus co-treated with Cadmium] results in decreased expression of SQSTM1 protein (PMID 37148155)
- [Sirolimus co-treated with gelsenicine] results in decreased expression of SQSTM1 protein (PMID 35588915)
- Sirolimus inhibits the reaction [[manganese chloride results in increased abundance of Manganese] which results in increased expression of SQSTM1 protein] (PMID 31690173)
- Sirolimus inhibits the reaction [triethylene glycol dimethacrylate results in increased expression of SQSTM1 protein] (PMID 33684387)
- Sirolimus inhibits the reaction [VCP protein mutant form results in increased expression of SQSTM1 protein] (PMID 25884947)
- Sirolimus promotes the reaction [Alpha-Amanitin results in decreased expression of SQSTM1 protein] (PMID 35175747)
- Sirolimus promotes the reaction [Ethanol results in decreased expression of SQSTM1 protein] (PMID 36708882)
- Sirolimus inhibits the reaction [[Ethylene Chlorohydrin co-treated with Lipopolysaccharides] results in decreased phosphorylation of SRC protein] (PMID 31499194)
- Sirolimus results in increased phosphorylation of and results in increased activity of SRC protein (PMID 19151764)
- Sirolimus inhibits the reaction [Polystyrenes analog results in decreased expression of STAR protein] (PMID 36709824)
- Sirolimus inhibits the reaction [Ketamine results in increased expression of SYN1 protein] (PMID 33022268)
- Sirolimus inhibits the reaction [Carbon Tetrachloride results in increased expression of and affects the localization of TARDBP protein] (PMID 35405287)
- Sirolimus inhibits the reaction [VCP protein mutant form results in increased expression of TARDBP protein] (PMID 25884947)
- Sirolimus inhibits the reaction [Carbon Tetrachloride results in increased expression of TGFB1 protein] (PMID 35405287)
- Sirolimus inhibits the reaction [Lipopolysaccharides results in increased secretion of TNF protein] (PMID 21600178)
- Sirolimus inhibits the reaction [Poloxalene results in increased expression of TNF protein] (PMID 36799065)
- Sirolimus promotes the reaction [Ethanol results in increased expression of TP53 protein] (PMID 39521100)
- Sirolimus promotes the reaction [Etoposide affects the localization of TPP2 protein] (PMID 20643100)
- Sirolimus inhibits the reaction [arsenite results in increased expression of and results in increased phosphorylation of TRP53 protein] (PMID 23396362)
- Sirolimus inhibits the reaction [cyanoginosin LR results in increased expression of VEGFA protein] (PMID 36115647)
- Sirolimus inhibits the reaction [Glucose results in increased phosphorylation of YY1 protein] (PMID 35445903)

Effects on cell and tissue processes:
- Sirolimus inhibits the reaction [Dronabinol results in increased activation of protein kinase B activity], in Cerebral Cortex, Subcellular Fractions (PMID 29748632)
- Sirolimus results in decreased adipose tissue development, in 3T3-L1 Cells (PMID 15358118)
- Sirolimus inhibits the reaction [Creatine affects adult feeding behavior] (PMID 33022268)
- Sirolimus inhibits the reaction [Ketamine affects adult feeding behavior] (PMID 33022268)
- immunomycin inhibits the reaction [Sirolimus results in increased apoptotic DNA fragmentation], in T-Lymphocytes, Cell Line (PMID 7728769)
- Sirolimus promotes the reaction [Dexamethasone results in increased apoptotic DNA fragmentation], in Lymphoid Tissue, Cell Line, Tumor (PMID 7728769)
- Sirolimus results in increased apoptotic DNA fragmentation, in T-Lymphocytes, Cell Line (PMID 7728769)
- Sirolimus affects the reaction [triethylene glycol dimethacrylate affects apoptotic process], in Odontoblasts, Cell Line (PMID 33684387)
- Sirolimus inhibits the reaction [Cadmium Chloride results in increased apoptotic process], in Neurons, Cells, Cultured (PMID 24299490)
- Sirolimus inhibits the reaction [Cadmium Chloride results in increased apoptotic process], in Hippocampus, Neurons (PMID 24299490)
- Sirolimus inhibits the reaction [Cadmium Chloride results in increased apoptotic process], in Cerebral Cortex, Neurons (PMID 24299490)
- Sirolimus inhibits the reaction [CSF1 protein results in increased apoptotic process], in Osteoclasts, Cells, Cultured (PMID 14502240)
- Sirolimus inhibits the reaction [Cycloheximide results in increased apoptotic process], in Lung, Fibroblasts, Cells, Cultured (PMID 19151764)
- Sirolimus inhibits the reaction [gelsenicine results in increased apoptotic process], in Neurons, Cell Line, Tumor (PMID 35588915)
- Sirolimus inhibits the reaction [IGF2 protein inhibits the reaction [Cisplatin results in increased apoptotic process]], in Myoblasts, Cell Line (PMID 12192598)
- Sirolimus inhibits the reaction [Lipopolysaccharides inhibits the reaction [Daunorubicin results in increased apoptotic process]], in Colon, Cell Line, Tumor (PMID 18789402)
- Sirolimus inhibits the reaction [Lipopolysaccharides inhibits the reaction [Oxaliplatin results in increased apoptotic process]], in Colon, Cell Line, Tumor (PMID 18789402)
- Sirolimus inhibits the reaction [SIRT4 protein inhibits the reaction [Doxorubicin results in increased apoptotic process]], in Heart (PMID 35134463)
- Sirolimus inhibits the reaction [TGFB1 protein inhibits the reaction [Cadmium Chloride results in increased apoptotic process]], in Kidney Tubules, Proximal (PMID 28342888)
- Sirolimus inhibits the reaction [TNF protein results in increased apoptotic process], in Lung, Fibroblasts, Cells, Cultured (PMID 19151764)
- Sirolimus inhibits the reaction [TNFSF11 protein results in increased apoptotic process], in Osteoclasts, Cells, Cultured (PMID 14502240)
- Sirolimus promotes the reaction [Alpha-Amanitin results in increased apoptotic process], in Liver, Cell Line, Tumor (PMID 35175747)
- Sirolimus promotes the reaction [Dexamethasone results in increased apoptotic process], in T-Lymphocytes, Cell Line, Tumor (PMID 9016789)
- Sirolimus promotes the reaction [Ethylene Chlorohydrin inhibits the reaction [Lipopolysaccharides results in increased apoptotic process]], in Liver, Hepatocytes (PMID 31499194)
- Sirolimus promotes the reaction [MYC protein results in increased apoptotic process], in Fibroblasts, Cells, Cultured (PMID 7728769)
- Sirolimus results in decreased apoptotic process, in Th2 Cells (PMID 18097008)
- Sirolimus results in increased apoptotic process, in Insulin-Secreting Cells, Cell Line, Tumor (PMID 14578291)
- Sirolimus results in increased apoptotic process, in Pancreas (PMID 20358864)
- Sirolimus results in increased apoptotic process, in Kidney (PMID 20358864)
- Sirolimus results in increased apoptotic process, in Spleen (PMID 20358864)
- Sirolimus results in increased apoptotic process, in Thymus Gland (PMID 20358864)
- Sirolimus results in increased apoptotic process, in Blastocyst (PMID 21681844)
- Sirolimus results in increased apoptotic process, in Kidney Tubules, Proximal, Cells, Cultured (PMID 11553517)
- Tacrolimus inhibits the reaction [Sirolimus promotes the reaction [Dexamethasone results in increased apoptotic process]], in T-Lymphocytes, Cell Line, Tumor (PMID 9016789)
- Sirolimus inhibits the reaction [triethylene glycol dimethacrylate results in decreased ATP hydrolysis activity], in Odontoblasts, Cell Line, Mitochondria (PMID 33684387)
- ATG7 protein affects the reaction [Sirolimus inhibits the reaction [[[manganese chloride results in increased abundance of Manganese] which affects ATP metabolic process] which results in decreased abundance of Adenosine Triphosphate]], in Astrocytes, Cells, Cultured, Intracellular Space (PMID 31690173)
- Sirolimus affects the reaction [[triethylene glycol dimethacrylate affects ATP metabolic process] which affects the abundance of Adenosine Triphosphate], in Odontoblasts, Cell Line (PMID 33684387)
- Sirolimus inhibits the reaction [[[manganese chloride results in increased abundance of Manganese] which affects ATP metabolic process] which results in decreased abundance of Adenosine Triphosphate], in Astrocytes, Cells, Cultured, Intracellular Space (PMID 31690173)
- bafilomycin A1 promotes the reaction [Sirolimus results in increased autolysosome], in Kidney, Podocytes, Cells, Cultured (PMID 24238063)
- CD38 mutant form promotes the reaction [Sirolimus results in increased autolysosome], in Kidney, Podocytes, Cells, Cultured (PMID 24238063)
- Niacinamide promotes the reaction [Sirolimus results in increased autolysosome], in Kidney, Podocytes, Cells, Cultured (PMID 24238063)
- pyridoxal phosphate-6-azophenyl-2',4'-disulfonic acid inhibits the reaction [Sirolimus results in increased autolysosome], in Kidney, Podocytes, Cells, Cultured (PMID 24238063)
- Sirolimus inhibits the reaction [Calcitriol inhibits the reaction [[Glucose results in increased autophagy] which results in increased autolysosome]], in Skull, Osteoblasts, Cells, Cultured (PMID 33450223)
- Sirolimus results in increased autolysosome, in Kidney, Podocytes, Cells, Cultured (PMID 24238063)
- Sirolimus inhibits the reaction [Calcitriol inhibits the reaction [Glucose results in increased autophagosome assembly]], in Skull, Osteoblasts, Cells, Cultured (PMID 33450223)
- Sirolimus results in increased autophagosome assembly, in Microglia, Cell Line (PMID 32430275)
- [Cadmium Chloride results in increased abundance of Cadmium] inhibits the reaction [Sirolimus results in increased autophagosome-lysosome fusion], in Liver, Cell Line (PMID 31862506)
- Sirolimus results in increased autophagosome-lysosome fusion, in Liver, Cell Line (PMID 31862506)
- Rifampin inhibits the reaction [Sirolimus results in increased autophagy], in Monocyte-Macrophage Precursor Cells, Cell Line, Tumor (PMID 18608530)
- Sirolimus promotes the reaction [Lithium results in increased autophagy], in Embryonic Structures, Fibroblasts, Cells, Cultured (PMID 19183256)
- Sirolimus promotes the reaction [Lithium results in increased autophagy], in Neurons, Cell Line, Tumor (PMID 19183256)
- Sirolimus results in increased autophagy, in Insulin-Secreting Cells, Cells, Cultured (PMID 19249550)
